Kinase or kinase group: PKA alpha
Species: Mus musculus
Database: Phospho.ELM

Substrates and sites (20):
- Csf2rb (colony stimulating factor 2 receptor, beta, low-affinity (granulocyte-macrophage)): S603 GPYLGPPQSHSLPDLPDQLGS; PMID 16437163
- Dcx (doublecortin): S47 FYRTRTLQALSNEKKAKKVRF; PMID 14741102
- En2 (engrailed 2): S267 NRYLTEQRRQSLAQELSLNES; PMID 15196920
- ENSMUSP00000074684: S170 LEGMEAGRRRSEYADMYPVEY; PMID 9558374
- Gsk3b (glycogen synthase kinase 3 beta): S9 MSGRPRTTSFAESCKPVQQ; PMID 11035810
- Itpr1 (inositol 1,4,5-trisphosphate receptor 1): S1588 LSARNAARRDSVLAASRDYRN; S1755 GNIRPSGRRESLTSFGNGPLS; PMID 14741364
- Kcnd2 (potassium voltage-gated channel, Shal-related family, member 2): T38 PAPPRQERKRTQDALIVLNVS; S552 NANVSGSHRGSVQELSTIQIR; PMID 10681507
- Mef2c (myocyte enhancer factor 2C): T20 RIMDERNRQVTFTKRKFGLMK; PMID 15735306
- Mos (Mos proto-oncogene, serine/threonine kinase): S72 LSPSVDSRSCSIPLVAPRKAG; S279 KLQVLRCRQASPHHIGGTYTH; PMID 8622681
- Pln (phospholamban): S16 YLTRSAIRRASTIEMPQQARQ; PMID 2544595
- Ppp1r9b (protein phosphatase 1, regulatory subunit 9B): S94 PRASDRGVRLSLPRASSLNEN; PMID 16300646
- Prkaca (protein kinase, cAMP dependent, catalytic, alpha): T198 FAKRVKGRTWTLCGTPEYLAP; S339 DDYEEEEIRVSINEKCGKEFT; PMID 9707564, 8395513
- Raf1 (Raf1 proto-oncogene, serine/threonine kinase): S233 RMPASSQHRYSTPHAFTFNTS; PMID 11997508
- Rasgrf1 (RAS protein-specific guanine nucleotide-releasing factor 1): S745 TSSPSRRRKLSLNIPIITGGK; S822 PGELSASRKHSSDVLKEESED; S916 PSNKEVFRRMSLANTGFSSDQ; PMID 11018028, 10601308
- Rela (Rela proto-oncogene, NFKB subunit): S276 VRVSMQLRRPSDRELSEPMEF; PMID 9150141
- Sptbn1 (spectrin beta, non-erythrocytic 1): T346 GVQQQLQAFNTYRTVEKPPKF; PMID 9798950
- Stk11 (serine/threonine kinase 11): S431 VCSSNKIRRLSACKQQ; PMID 11297520
- Tead1 (TEA domain family member 1): S102 SHIQVLARRKSRDFHSKLKDQ; PMID 10931933
- Tnni3 (troponin I, cardiac 3): S23 QPAPAPVRRRSSANYRAYATE; S24 PAPAPVRRRSSANYRAYATEP; PMID 7592712
- Vim (vimentin): S7 MSTRSVSSSSYRRMFGG; S25 FGGSGTSSRPSSNRSYVTTST; PMID 2500966

Sites on further substrates, whose names and species are missing from this copy:
- S369 LKVYVRKRRPSRPHMFPKMLM; PMID 7476969
